Organism: Enterobacter sp. (strain 638)

Sub-pathway: UDP-4-deoxy-4-formamido-beta-L-arabinose from UDP-alpha-D-glucuronate
Step 1 of 3: Bifunctional polymyxin resistance protein ArnA, gene arnA (Ent638_2077), UniProt A4WAM3, EC 2.1.2.13, 1.1.1.305
  UDP-alpha-D-glucuronate + NAD(+) = UDP-beta-L-threo-pentopyranos-4-ulose + CO2 + NADH [RHEA:24702]
  UDP-4-amino-4-deoxy-beta-L-arabinose + (6R)-10-formyltetrahydrofolate = UDP-4-deoxy-4-formamido-beta-L-arabinose + (6S)-5,6,7,8-tetrahydrofolate + H(+) [RHEA:24706]
  Function: Bifunctional enzyme that catalyzes the oxidative decarboxylation of UDP-glucuronic acid (UDP-GlcUA) to UDP-4-keto-arabinose (UDP-Ara4O) and the addition of a formyl group to UDP-4-amino-4-deoxy-L-arabinose (UDP-L-Ara4N) to form UDP-L-4-formamido-arabinose (UDP-L-Ara4FN). The modified arabinose is attached to lipid A and is required for resistance to polymyxin and cationic antimicrobial peptides.
  Evidence for the pathway: by sequence model
Step 2 of 3: UDP-4-amino-4-deoxy-L-arabinose--oxoglutarate aminotransferase, gene arnB (Ent638_2079), UniProt A4WAM5, EC 2.6.1.87
  UDP-4-amino-4-deoxy-beta-L-arabinose + 2-oxoglutarate = UDP-beta-L-threo-pentopyranos-4-ulose + L-glutamate [RHEA:24710]
  Cofactors: pyridoxal 5'-phosphate
  Evidence for the pathway: by sequence model
Step 3 of 3: Bifunctional polymyxin resistance protein ArnA, gene arnA (Ent638_2077), UniProt A4WAM3, EC 2.1.2.13, 1.1.1.305
  UDP-alpha-D-glucuronate + NAD(+) = UDP-beta-L-threo-pentopyranos-4-ulose + CO2 + NADH [RHEA:24702]
  UDP-4-amino-4-deoxy-beta-L-arabinose + (6R)-10-formyltetrahydrofolate = UDP-4-deoxy-4-formamido-beta-L-arabinose + (6S)-5,6,7,8-tetrahydrofolate + H(+) [RHEA:24706]
  Evidence for the pathway: by sequence model

Pathway: UDP-4-deoxy-4-formamido-beta-L-arabinose biosynthesis (nucleotide-sugar biosynthesis) in Enterobacter sp. (strain 638).
